# ICOS
Organism: Homo sapiens
Protein name: Inducible T-cell costimulator

Ligands in cell-cell communication lists:
1. ICOSLG (ICOS ligand): listed by CellChatDB (via LIANA), CellChatDB v2, CellPhoneDB v5, CellTalkDB, Cellinker (via LIANA), ConnectomeDB2025, ICELLNET (via LIANA), ICELLNET v2, LIANA consensus, LRdb, NicheNet v1, NicheNet v2, OmniPath ligrecextra, connectomeDB2020, iTALK; ICOS signalling; cell-cell contact; ligand-receptor; Checkpoint: B7; plasma membrane ligand; inferred from the human pair; stimulation; checkpoint; PMID 23954143, 14599850, 10617205, 10657606, 29879883, 21955433, 11956294, 33033255, 16951355, 11023515, 27559335, 25769613
2. TNF (Tumor necrosis factor): listed by CellPhoneDB (via LIANA), CellTalkDB, LIANA consensus, NicheNet v1; predicted; PMID 32103204